Chorismate biosynthesis in Pseudomonas putida (strain GB-1)

Class: Metabolic intermediate biosynthesis

Sub-pathway: chorismate from D-erythrose 4-phosphate and phosphoenolpyruvate
Step 7 of 7: Chorismate synthase, gene aroC (PputGB1_1408), UniProt B0KUL0, EC 4.2.3.5
  5-O-(1-carboxyvinyl)-3-phosphoshikimate = chorismate + phosphate [RHEA:21020]
  Cofactors: FMNH2
  Function: Catalyzes the anti-1,4-elimination of the C-3 phosphate and the C-6 proR hydrogen from 5-enolpyruvylshikimate-3-phosphate (EPSP) to yield chorismate, which is the branch point compound that serves as the starting substrate for the three terminal pathways of aromatic amino acid biosynthesis. This reaction introduces a second double bond into the aromatic ring system.
  Evidence for the pathway: by sequence model
